MNXR202493: reaction in the MetaNetX namespace

Reaction: N-acyl-1-deoxysphinganine + CoA = a fatty acyl-CoA + 1-deoxysphinganine
Not balanced or not checked.
Compounds:
- N-acyl-1-deoxysphinganine (MNXM107013; chebi:67111), C19H38NO2*, charge 0, SMILES [*]C(=O)N[C@@H](C)[C@H](O)CCCCCCCCCCCCCCC
- CoA (MNXM727276; chebi:57287), C21H32N7O16P3S, charge -4, SMILES CC(C)(COP(=O)([O-])OP(=O)([O-])OC[C@H]1O[C@@H](N2C=NC3=C2N=CN=C3N)[C@H](O)[C@@H]1OP(=O)([O-])[O-])[C@@H](O)C(=O)NCCC(=O)NCCS
- a fatty acyl-CoA (MNXM1371183; chebi:77636), C22H31N7O17P3S*, charge -4, SMILES [*]C(=O)SCCNC(=O)CCNC(=O)[C@H](O)C(C)(C)COP(=O)([O-])OP(=O)([O-])OC[C@H]1O[C@@H](N2C=NC3=C2N=CN=C3N)[C@H](O)[C@@H]1OP(=O)([O-])[O-]
- 1-deoxysphinganine (MNXM82639; chebi:67109), C18H40NO, charge 1, SMILES CCCCCCCCCCCCCCC[C@@H](O)[C@H](C)[NH3+]

The same reaction in each source database:
- Rhea 76675: 1-deoxysphinganine + a fatty acyl-CoA = N-acyl-1-deoxysphinganine + CoA + H(+)
